A drug

## Properties
- Formula: C6380H9842N1686O2004S48
- Exact mass: 143676.6651
- Mol weight: 143765.71
- Type: Peptide Monoclonal antibody
- Sequence: (Heavy chain) QVQLVQSGAE VKKPGSSVKV SCKASGYKFT RYVMHWVRQA PGQGLEWMGY INPYNDGTNY NEKFKGRVTI TADKSTSTAY MELSSLRSED TAVYYCARNW DTGLWGQGTT VTVSSASTKG PSVFPLAPCS RSTSESTAAL GCLVKDYFPE PVTVSWNSGA LTSGVHTFPA VLQSSGLYSL SSVVTVPSSS LGTKTYTCNV DHKPSNTKVD KRVESKYGPP CPPCPAPEAA GGPSVFLFPP KPKDTLMISR TPEVTCVVVD VSQEDPEVQF NWYVDGVEVH NAKTKPREEQ FNSTYRVVSV LTVLHQDWLN GKEYKCKVSN KGLPSSIEKT ISKAKGQPRE PQVYTLPPSQ EEMTKNQVSL TCLVKGFYPS DIAVEWESNG QPENNYKTTP PVLDSDGSFF LYSRLTVDKS RWQEGNVFSC SVMHEALHNH YTQKSLSLSL G (Light chain) DIQMTQSPSS LSASVGDRVT ITCKASDHIL KFLTWYQQKP GKAPKLLIYG ATSLETGVPS RFSGSGSGTD FTLTISSLQP EDFATYYCQM YWSTPFTFGG GTKVEIKRTV AAPSVFIFPP SDEQLKSGTA SVVCLLNNFY PREAKVQWKV DNALQSGNSQ ESVTEQDSKD STYSLSSTLT LSKADYEKHK VYACEVTHQG LSSPVTKSFN RGEC (Disulfide bridge: H22-H96, H129-L214, H142-H198, H221-H'221, H224-H'224, H256-H316, H362-H420, H'22-H'96, H'129-L'214, H'142-H'198, H'256-H'316, H'362-H'420, L23-L88, L134-L194, L'23-L'88, L'134-L'194)

## Efficacy
- Anti-inflammatory, Antipsoriatic, Anti-IL-23 antibody

## Diseases
- Ulcerative colitis

## Targets
- IL23A

## Pathways of the targets
- Cytokine-cytokine receptor interaction (hsa04060)
- JAK-STAT signaling pathway (hsa04630)

## Class
- Immunological agent
- DG02019  Interleukin inhibitor

This drug is Mirikizumab (USAN/INN).
KEGG drug D11123
Also called: Mirikizumab (genetical recombination) (JAN); Mirikizumab-mrkz; Omvoh (TN)

## Classification
- Anatomical Therapeutic Chemical (ATC) classification > L ANTINEOPLASTIC AND IMMUNOMODULATING AGENTS > L04 IMMUNOSUPPRESSANTS > L04A IMMUNOSUPPRESSANTS > L04AC Interleukin inhibitors > L04AC24 Mirikizumab
- Therapeutic category of drugs in Japan > 2  Agents affecting individual organs > 23  Digestive organ agents > 239  Miscellaneous > 2399  Others
- Drug groups > Immunological agent > DG02019  Interleukin inhibitor
- Drug classes > Immunological agent > DG02019  Interleukin inhibitor
- Target-based classification of drugs > Cytokines and receptors > Cytokines > Interleukins > IL23A
- New drug approvals in the USA [br08319.html] > New molecular entities and new therapeutic biological products
- New drug approvals in Europe [br08329.html] > European public assessment reports (EPAR) authorised medicine
- New drug approvals in Japan [br08318.html] > Drugs with new active ingredients
- New drug approvals in the USA, Europe and Japan [br08328.html] > Approval dates by FDA, EMA and PMDA

## Comment
- Therapeutic category: 2399
- ATC code: L04AC24
- Product: D11123<JP/US>

## Cross-references
- CAS: 1884201-71-1
- PubChem: 376219047
